Possible Homo sapiens genes, matched automatically to the figure's text: POP1, MED12, MED1, MSE, HLA-DRB1

Caption: Embryonic origin of the E blastomere and simplified diagram of the gene regulatory network for endomesoderm specification in C. elegans. (A) The E cell and its sister cell MS are found ventrally in the 8-cell embryo (approximately 50 μm long). MS generates mesodermal cells including body muscles and the posterior portion of the pharynx, shown in red on the diagram of the larva (approximately 200 μm long). E generates the 20 cells of the intestine, whose nuclei are shown in green on the larva. (B) Specification of MS and E fates begins with the same SKN-1 and MED-1,2 factors, but then bifurcates into an MS pathway that includes the T-box factor TBX-35 and the homeobox factor CEH-51, while endoderm specification involves activation of END-3 and END-1. These upstream transient factors ultimately activate ELT-2 (and its paralogue ELT-7) which maintain intestinal fate. Additional input into E specification occurs by input from TCF/POP-1 and Caudal/PAL-1. All of MED-1,2, END-1,3 and ELT-2,7 are GATA type transcription factors. Arrows indicate transcriptional activation of the gene encoding a downstream factor.
Paper: Evolutionary Dynamics of the SKN-1 → MED → END-1,3 Regulatory Gene Cascade in Caenorhabditis Endoderm Specification. Morris F. Maduro. G3 (Bethesda). 2020 Jan;10(1):333-356. PMC6945043, F1
Pathway figure: Embryonic origin of the E blastomere and simplified diagram of the gene regulatory network for endomesoderm specification in C
